Causal activity model. Organism: Homo sapiens.

1. protein complex scaffold activity, enabled by SEH1L [PMID 35831510]

Gene products: SEH1L

Model: PMID:35831510 SEH1L Hsap